pinitol biosynthesis II (MetaCyc pathway; reactions matched in BKMS-react)

- D-pinitol dehydrogenase (EC 1.1.1.142): 1D-3-O-methyl-chiro-inositol + NADP+ = 2D-5-O-methyl-2,3,5/4,6-pentahydroxycyclohexanone + NADPH + H+
   note: natural substrates
   ids: KEGG R03498; MetaCyc D-PINITOL-DEHYDROGENASE-RXN; BRENDA BR29208
- sequoyitol dehydrogenase (EC 1.1.1.143): 5-O-methyl-myo-inositol + NAD+ = 2D-5-O-methyl-2,3,5/4,6-pentahydroxycyclohexanone + NADH + H+
   note: natural substrates
   ids: KEGG R03497; MetaCyc SEQUOYITOL-DEHYDROGENASE-RXN; BRENDA BR29209
-  (EC 2.1.1): S-adenosyl-L-methionine + myo-inositol = H+ + S-adenosyl-L-homocysteine + sequoyitol
   note: natural substrates
   ids: MetaCyc RXN-12209
Gene names in square brackets are Swiss-Prot proteins with that EC number.